MNXR172940: 3-carboxyethylcatechol 2,3-dioxygenase

Reaction: 2-Hydroxy-6-oxonona-2,4-dienoic acid-9-methylester = methyl-2,3-dihydroxyphenylpropanoate + O2
Not balanced or not checked.
EC numbers: 1.13.11.16 (3-carboxyethylcatechol 2,3-dioxygenase)

The same reaction in each source database:
- SABIO-RK 15169: O2 + Methyl-2,3-dihydroxyphenylpropionate = 2-Hydroxy-6-oxonona-2,4-dienoic acid-9-methylester
